prdm1a (ZFIN:ZDB-GENE-030131-2193)
Organism: Danio rerio
Type: Gene Ontology causal activity model

Annotated activities:
- prdm1a has DNA-binding transcription factor activity [PMID 18535625]
- prdm1a acts causally upstream of or within embryonic pectoral fin morphogenesis [PMID 16790478]
- prdm1a acts causally upstream of or within embryonic cranial skeleton morphogenesis [PMID 23109401]
- prdm1a acts causally upstream of or within positive regulation of striated muscle cell differentiation [PMID 18535625]
- prdm1a acts causally upstream of or within embryonic neurocranium morphogenesis [PMID 23109401]
- prdm1a acts causally upstream of or within neural crest cell development [PMID 10457007]
- prdm1a acts causally upstream of or within positive regulation of neuron differentiation [PMID 15458650]
- prdm1a acts causally upstream of or within negative regulation of gene expression [PMID 18535625]
- prdm1a acts causally upstream of or within fin development [PMID 9007245]
- prdm1a acts causally upstream of or within pectoral fin morphogenesis [PMID 16949569]
- prdm1a acts causally upstream of or within neural crest cell differentiation [PMID 20836130]
- prdm1a acts causally upstream of or within embryonic viscerocranium morphogenesis [PMID 23109401]
- prdm1a acts causally upstream of or within negative regulation of transcription by RNA polymerase II [PMID 18535625]
- prdm1a acts causally upstream of or within cartilage development involved in endochondral bone morphogenesis [PMID 21931719]
- prdm1a acts causally upstream of or within muscle cell fate determination [PMID 14702044]
- prdm1a acts causally upstream of or within pharyngeal system development [PMID 19777590]
- prdm1a acts causally upstream of or within developmental pigmentation [PMID 9007256]
- prdm1a acts causally upstream of or within embryonic axis specification [PMID 15623803]